PMID:27340223 Dnah11 Mks1 - KRC
Organism: Mus musculus
Type: Gene Ontology causal activity model
J:237132
PMID:27340223
alleles: - Dnah11 MGI:MGI:4821828 - Mks1 MGI:MGI:4821832

Activities:
1. activity of Dnah11 [mutant phenotype: PMID 27340223]
   is causally upstream of or within determination of left/right symmetry [mutant phenotype: PMID 27340223]; cardiac septum morphogenesis [mutant phenotype: PMID 27340223]
2. activity of Mks1 [mutant phenotype: PMID 27340223]
   is causally upstream of or within cardiac septum morphogenesis [mutant phenotype: PMID 27340223]; step 3 (smoothened signaling pathway) [mutant phenotype: PMID 27340223]
3. smoothened signaling pathway
   occurs in: secondary heart field [PMID 27340223]
4. activity of Mks1 [mutant phenotype: PMID 27340223]
   is causally upstream of or within step 5 (smoothened signaling pathway) [mutant phenotype: PMID 27340223]
5. smoothened signaling pathway
   occurs in: secondary heart field [PMID 27340223]
   part of: regulation of secondary heart field cardioblast proliferation [PMID 27340223]

Gene products: Dnah11, Mks1